Regulon: LacR regulon
Organism: Bifidobacterium longum subsp. infantis ATCC 15697
Source: RegPrecise 3
Regulator type: Transcription factor
Size: 3 genes in 3 operons
Method: comparative genomics reconstruction; positions are relative to the first gene's start codon
Biological process: Lactose utilization
Effector: Lactose
Regulator family: LacI
Regulator locus tag: Blon_0641, Blon_0516
Regulog: LacR - Bifidobacteriaceae

Regulated operons:
Operon lacZ
  Site: AAAACATTAGTAAACGGAG at -233 (score 4.7)
  lacZ (Blon_2334): Beta-galactosidase (EC 3.2.1.23)
Operon lacR
  Site: AAACCTTTACTAAAGTTTG at -32 (score 5.4)
  lacR (Blon_0516): Transcriptional regulator of lactose utilization, LacI family
Operon lacR
  Sites: CACTATGTAGTAAAGTAAT at -69 (score 4.2); AGTAATTTACTGAAATACT at -56 (score 4.4)
  lacR (Blon_0641): Transcriptional regulator of lactose utilization, LacI family
